Pathway: agmatine biosynthesis
Organism: Shewanella denitrificans (strain OS217 / ATCC BAA-1090 / DSM 15013)

Class: Amine and polyamine biosynthesis

Sub-pathway: agmatine from L-arginine
Step 1 of 1: Biosynthetic arginine decarboxylase, gene speA (Sden_2280), UniProt Q12LW6, EC 4.1.1.19
  L-arginine + H(+) = agmatine + CO2 [RHEA:17641]
  Cofactors: Mg(2+), pyridoxal 5'-phosphate
  Function: Catalyzes the biosynthesis of agmatine from arginine.
  Evidence for the pathway: by sequence model
